MNXR180785: phospholipid: diacylglycerol acyltransferase (18:1(11Z))

Reaction: 1-octadec-9-enoyl-sn-glycerol 3-phosphate (MNXM145555) + Triacylglycerol (16:0/18:1(11Z)/18:1(11Z)) (MNXM728751) = 1,2-Diacyl-sn-glycerol (1-hexadecanoyl,2-(11Z)-octadecenoyl, 16:0/18:1(11Z)) (MNXM145578) + 1-(9Z)-octadecenoyl,2-(11Z)-octadecenoyl-sn-glycerol 3-phosphate (MNXM145697)
Not balanced or not checked.
Compounds:
- 1-octadec-9-enoyl-sn-glycerol 3-phosphate (MNXM145555; biggM:1odec9eg3p)
- Triacylglycerol (16:0/18:1(11Z)/18:1(11Z)) (MNXM728751; seedM:cpd30565)
- 1,2-Diacyl-sn-glycerol (1-hexadecanoyl,2-(11Z)-octadecenoyl, 16:0/18:1(11Z)) (MNXM145578; biggM:12dgr16018111Z)
- 1-(9Z)-octadecenoyl,2-(11Z)-octadecenoyl-sn-glycerol 3-phosphate (MNXM145697; biggM:pa1819Z18111Z)

The same reaction in each source database:
- ModelSEED rxn35025 (phospholipid: diacylglycerol acyltransferase (18:1(11Z)); R_PLDAGAT16018111Z18111Z3): 1,2-Diacyl-sn-glycerol (1-hexadecanoyl,2-(11Z)-octadecenoyl, 16:0/18:1(11Z)) + 1-(9Z)-octadecenoyl,2-(11Z)-octadecenoyl-sn-glycerol 3-phosphate = 1-octadec-9-enoyl-sn-glycerol 3-phosphate + Triacylglycerol (16:0/18:1(11Z)/18:1(11Z))
